SOX4 (SRY-box transcription factor 4)
Homo sapiens, CollecTRI

Content: signed transcription factor to target gene interactions collected from curated and text-mined resources

Activated targets (11):
- BBC3 (BCL2 binding component 3): ExTRI, NTNU curated; PMID 23916609
- CDH2 (cadherin 2): ExTRI, NTNU curated; PMID 23301048
- CDKN1A (cyclin dependent kinase inhibitor 1A): ExTRI, NTNU curated; PMID 22231735
- DICER1 (dicer 1, ribonuclease III): GEREDB, SIGNOR, TRRUST; PMID 19147588, 22098624, 22689055
- GCG (glucagon): ExTRI, NTNU curated; PMID 16055112
- GCKR (glucokinase regulator): ExTRI, NTNU curated; PMID 23482931
- HDAC8 (histone deacetylase 8): TRRUST; PMID 23482931
- MECOM (MDS1 and EVI1 complex locus): ExTRI, GEREDB, NTNU curated; PMID 16204320
- NCAM1 (neural cell adhesion molecule 1): ExTRI, GEREDB, NTNU curated, TRRUST; PMID 20049565
- SOX2 (SRY-box transcription factor 2): ExTRI, NTNU curated; PMID 21987575
- SOX4 (SRY-box transcription factor 4): ExTRI, NTNU curated; PMID 16204320

Repressed targets (1):
- BAX (BCL2 associated X, apoptosis regulator): ExTRI, NTNU curated; PMID 20400479

Targets with no sign in the literature, counted as activated by default (12):
- AGO1 (argonaute RISC component 1): GEREDB, TRRUST; PMID 19147588
- AXIN2 (axin 2): TRRUST; PMID 22098624
- CALD1 (caldesmon 1): ExTRI, NTNU curated; PMID 24046453
- DHX9 (DExH-box helicase 9): GEREDB, TRRUST; PMID 19147588, 22098624
- DLL1 (delta like canonical Notch ligand 1): ExTRI, NTNU curated; PMID 19147588
- EGFR (epidermal growth factor receptor): ExTRI, NTNU curated; PMID 19147588
- FZD5 (frizzled class receptor 5): ExTRI, NTNU curated; PMID 19147588
- IGLL1 (immunoglobulin lambda like polypeptide 1): GEREDB; PMID 20621055
- KMT2A (lysine methyltransferase 2A): TRRUST; PMID 20019190
- NKX3-1 (NK3 homeobox 1): TRRUST; PMID 20019190
- PTCH1 (patched 1): ExTRI, NTNU curated; PMID 19147588
- TNC (tenascin C): ExTRI, NTNU curated; PMID 19147588
